Schematic review of the molecular mechanisms linking diabetes mellitus and colorectal cancer
Is diabetes a causal agent for colorectal cancer? Pathophysiological and molecular mechanisms. Olga Giouleme, et al. World J Gastroenterol. 2011 Jan 28;17(4):444-448. PMC3027010, F1

Schematic review of the molecular mechanisms linking diabetes mellitus and colorectal cancer. Insulin and insulin-like growth factor (IGF-1) signaling pathways are shown, along with their effect on apoptosis, proliferation, and protein synthesis. The activated mitogen activated protein kinases (MAPK) pathway is associated with proliferation and the phosphatidyl-inositol-3-kinase (PI3K)/protein kinase B (Akt) pathway mainly leads to survival (inhibition of apoptosis). Moreover, protein synthesis is induced via the Akt pathway. The complexity of the system and the cross-talk between the individual pathways are presented. MEK: Mitogen extracellular kinases; ERK: Extracellular signal-regulated kinases; mTOR: Mammalian target of rapamycin; Ras: “Rapid accelerating sarcoma” serine/threonine-kinase; Raf: “Rapid accelerating fibrosarcoma” serine/threonine-kinase; Ryk: Related to tyrosine kinases; SOS: Silencing of survival signals; Grb2: Growth factor receptor binding protein 2; APC: Activated protein C; GSK-3β: Glycogen synthetase kinase-3β; Axin: Activated extracellular index.

Possible Homo sapiens genes, matched automatically to the figure's text: IGF1, MTOR, APC, GRB2
